GORASP2 (Homo sapiens): relations recorded in Comparative Toxicogenomics Database
This database curates links between chemicals and genes. Its gene-to-gene pairs are inferred by rule, often only because both genes are linked to the same chemical, so the cited papers may not show a direct effect.

GORASP2 has its state changed by AQP7 [PMID 11972053, 32406909]; AQP9 [PMID 11972053, 19341753, 32406909]; AS3MT [PMID 28537708, 32406909]; CTSL [PMID 23968587, 32406909]; GSTO1 [PMID 16930657, 32406909]; OGA; PNP [PMID 12928150, 19248796, 32406909]; SLCO1B1 [PMID 16479312, 32406909].
GORASP2 is affected by 2,2',4,4'-Tetrabromodiphenyl ether [PMID 31675489]; 2,4,6-tribromophenol [PMID 31675489]; 3,3',5,5'-tetrabromobisphenol A [PMID 31675489]; 4,4'-sulfonyldiphenol [PMID 31601247, 31945527, 34186270]; Bisphenol B [PMID 34186270]; FR900359 [PMID 37730182]; N,N,N',N'-tetrakis(2-pyridylmethyl)ethylenediamine [PMID 12756304]; acrolein [PMID 32699268]; all-trans-retinoic acid [PMID 33167477]; alpha-pinene [PMID 32699268]; aristolochic acid A [PMID 33212167]; arsenite(3-) [PMID 32406909]; benzo[a]pyrene [PMID 27901495]; bisphenol A [PMID 21786754, 30816183, 30903817, 32528016, 34186270, 37567409]; cadmium atom [PMID 35301059]; caffeine [PMID 35688186]; copper(II) sulfate [PMID 19549813]; coumarin [PMID 35688186]; cyclosporin A [PMID 20106945, 27989131]; decabromodiphenyl ether [PMID 31675489]; doxorubicin [PMID 29803840]; enzyme inhibitor [PMID 23301498]; ivermectin [PMID 32959892]; ozone [PMID 32699268, 35430440]; paracetamol [PMID 29067470].
GORASP2 is affected by tunicamycin [PMID 22378314]; valproic acid [PMID 23179753]; volatile organic compound [PMID 32699268].
GORASP2 is in a complex with G3BP1.